potein LDB18
KEGG ortholog K18600
Symbol: LDB18

## Functional classification
- KEGG Orthology (KO) > Brite Hierarchies > Protein families: signaling and cellular processes > Cytoskeleton proteins
- Cytoskeleton proteins > Eukaryotic cytoskeleton proteins > Microtubules > Tubulin-binding proteins > Dynactins

## Genes in model organisms
- Saccharomyces cerevisiae (budding yeast): LDB18

## References
- Amaro IA et al. The Saccharomyces cerevisiae homolog of p24 is essential for maintaining the association of p150Glued with the dynactin complex. Genetics 178:703-9 (2008) doi:10.1534/genetics.107.079103
